A biochemical reaction

[Equation]
UDP-glucose + Aniline <=> UDP + N-D-Glucosylarylamine

[Compounds]
UDP (C00015, C9H14N2O12P2)
UDP-glucose (C00029, C15H24N2O17P2)
Aniline (C00292, C6H7N)
N-D-Glucosylarylamine (C03142, C12H17NO5)

[Substrate-product pairs]
UDP / UDP-glucose (RC00005)
Aniline / N-D-Glucosylarylamine (RC00440)

The reaction described above: UDPglucose:arylamine N-D-glucosyltransferase
KEGG reaction R02388

[Enzymes]
arylamine glucosyltransferase (EC 2.4.1.71)
